A drug

Properties:
  Formula: C17H19ClN2S
  Exact mass: 318.0957
  Mol weight: 318.86

Efficacy:
  Antipsychotic, Anti-emetic

Targets:
  HTR2
  HRH1
  ADRA2
  DRD2
  CHRM

Pathways of the targets:
  Neuroactive ligand-receptor interaction (hsa04080)
  Cholinergic synapse (hsa04725)
  Serotonergic synapse (hsa04726)
  Dopaminergic synapse (hsa04728)

Metabolism:
  Enzyme: CYP2D6

Interactions:
  CYP inhibition: CYP2D6

Class:
  Cardiovascular agent
  DG01466  Adrenergic receptor antagonist
  DG01465  alpha-Adrenergic receptor antagonist
  DG01460  alpha2-Adrenergic receptor antagonist
  Neuropsychiatric agent
  DG01478  Dopamine antagonist
  DG01474  Dopamine D2-receptor antagonist
  DG01491  Muscarinic cholinergic receptor antagonist
  DG03200  Antipsychotic agent
  DG01905  Phenothiazine antipsychotics
  Anti-allergic agent
  DG01557  Histamine receptor antagonist
  DG01482  Histamine receptor H1 antagonist
  Metabolizing enzyme substrate
  DG01644  CYP2D6 substrate
  Metabolizing enzyme inhibitor
  DG01645  CYP2D6 inhibitor

The drug described above: Chlorpromazine (USP/INN)
KEGG drug D00270
Also called: Thorazine (TN)

Classification:
  Anatomical Therapeutic Chemical (ATC) classification > N NERVOUS SYSTEM > N05 PSYCHOLEPTICS > N05A ANTIPSYCHOTICS > N05AA Phenothiazines with aliphatic side-chain > N05AA01 Chlorpromazine
  Drug groups > Cardiovascular agent > DG01466  Adrenergic receptor antagonist > DG01465  alpha-Adrenergic receptor antagonist > DG01460  alpha2-Adrenergic receptor antagonist > DG00867  Chlorpromazine
  Drug groups > Neuropsychiatric agent > DG01478  Dopamine antagonist > DG01474  Dopamine D2-receptor antagonist > DG00867  Chlorpromazine
  Drug groups > Neuropsychiatric agent > DG01491  Muscarinic cholinergic receptor antagonist > DG00867  Chlorpromazine
  Drug groups > Neuropsychiatric agent > DG03200  Antipsychotic agent > DG01905  Phenothiazine antipsychotics > DG00867  Chlorpromazine
  Drug groups > Anti-allergic agent > DG01557  Histamine receptor antagonist > DG01482  Histamine receptor H1 antagonist > DG00867  Chlorpromazine
  Drug groups > Metabolizing enzyme substrate > DG01644  CYP2D6 substrate > DG00867  Chlorpromazine
  Drug groups > Metabolizing enzyme inhibitor > DG01645  CYP2D6 inhibitor > DG00867  Chlorpromazine
  Target-based classification of drugs > G Protein-coupled receptors > Rhodopsin family > Acetylcholine (muscarinic) > CHRM
  Target-based classification of drugs > G Protein-coupled receptors > Rhodopsin family > Adrenaline > ADRA2
  Target-based classification of drugs > G Protein-coupled receptors > Rhodopsin family > Dopamine > DRD2
  Target-based classification of drugs > G Protein-coupled receptors > Rhodopsin family > Histamine > HRH1
  Target-based classification of drugs > G Protein-coupled receptors > Rhodopsin family > Serotonin > HTR2
  Drug metabolizing enzymes and transporters [br08309.html] > Drug metabolizing enzymes

Comment:
  Phenothiazine derivative
  Same as: C06906
  ATC code: N05AA01
  Chemical structure group: DG00867
  Product (DG00867): D00789<JP/US> D04034<JP>

Cross-references:
  CAS: 50-53-3
  PubChem: 7847336
  PDB-CCD: Z80[PDBj]
  LigandBox: D00270
  NIKKAJI: J2.794D
